exc-3 (WB:WBGene00001364)
GO-CAM causal activity model. Organism: Caenorhabditis elegans.

Annotated activities:
- WBGene00001364 acts causally upstream of or within epithelial cell development [mutant phenotype: PMID 10491271]
- WBGene00001364 acts causally upstream of or within regulation of tube size [mutant phenotype: PMID 10491271]